bisperoxovanadium
Rattus norvegicus, Comparative Toxicogenomics Database, MeSH C472777

Interactions in context:
- [hesperetin analog co-treated with bisperoxovanadium analog] inhibits the reaction [TGFB1 protein results in increased expression of ACTA2 protein] (PMID 27818223)
- bisperoxovanadium analog promotes the reaction [TGFB1 protein results in increased expression of CCND1 protein] (PMID 27818223)
- [hesperetin analog co-treated with bisperoxovanadium analog] inhibits the reaction [TGFB1 protein results in increased expression of COL1A1 protein] (PMID 27818223)
- bisperoxovanadium analog promotes the reaction [TGFB1 protein results in increased expression of MYC protein] (PMID 27818223)
- bisperoxovanadium analog promotes the reaction [TGFB1 protein results in decreased expression of PTEN protein] (PMID 27818223)
- hesperetin analog inhibits the reaction [bisperoxovanadium analog promotes the reaction [TGFB1 protein results in decreased expression of PTEN protein]] (PMID 27818223)

Effects on cell and tissue processes:
- bisperoxovanadium analog promotes the reaction [TGFB1 protein results in increased activation of protein kinase B activity], in Hepatic Stellate Cells, Cell Line (PMID 27818223)
